Organism: Homo sapiens
EC: 2.7.11.1
Location: Nucleus; Cytoplasm
General function: Involved in protein kinase activity
Specific function: Essential role in G1 cell cycle arrest. Phosphorylates and activates members of the AMPK-related subfamily of protein kinases. Tumor suppressor
Domains: Pkinase (PF00069)

## Associated metabolites
Cyclic AMP; Magnesium; Manganese; Adenosine triphosphate; ADP

## Gene Ontology
Component: intracellular part; cytoplasm; cell part
Function: adenyl ribonucleotide binding; catalytic activity; protein kinase activity; protein serine/threonine kinase activity; binding; transferase activity; transferase activity, transferring phosphorus-containing groups; kinase activity; nucleoside binding; purine nucleoside binding; atp binding; adenyl nucleotide binding
Process: metabolic process; cellular metabolic process; protein amino acid phosphorylation; phosphorylation; phosphate metabolic process; phosphorus metabolic process

## References
PMID 14702039, PMID 15489334, PMID 19690332, PMID 19369195, PMID 10508479, PMID 17344846, PMID 9425897, PMID 9537235, PMID 11741830, PMID 12805220, PMID 14517248, PMID 17216128, PMID 9605748, PMID 9760200, PMID 9428765, PMID 10408777, PMID 9887330, PMID 10201537, PMID 10208439, PMID 12372054

Protein: Serine/threonine-protein kinase 11 (gene STK11, UniProt Q15831, HMDBP01530, locus 19p13.3); also called Renal carcinoma antigen NY-REN-19, Serine/threonine-protein kinase LKB1